Category: Middle/upper portions of the hair cortex
Organism: Homo sapiens
Source: UniProt tissue, tissue

Members (5):
KRTAP1-1, KRTAP1-3, KRTAP1-4, KRTAP1-5, KRTAP2-4